Saponins
Canis lupus familiaris, Comparative Toxicogenomics Database, MeSH D012503

Effects on cell and tissue processes:
- Saponins promotes the reaction [barium chloride results in increased vasoconstriction], in Mesenteric Arteries (PMID 3463562)
- Saponins promotes the reaction [Calcium Chloride results in increased vasoconstriction], in Mesenteric Arteries (PMID 6152267)
- Saponins promotes the reaction [Thiopental results in increased vasoconstriction], in Mesenteric Arteries (PMID 3463562)
